MNXR200635: beta-N-acetylglucosaminylglycopeptide beta-1,4-galactosyltransferase

Reaction: UDP (MNXM1102128) + beta-D-Gal-(1->4)-beta-D-GlcNAc-(1->3)-{beta-D-Gal-(1->4)-[alpha-L-Fuc-(1->3)]-alpha-D-GlcNAc-(1->2)}2-[alpha-D,D-Hep-(1->3)]3-alpha-D-Glu-(1->3)-[alpha-D-Glu-(1->6)]3-alpha-D,D-Hep-(1->3)-beta-L-Fuc-(1->3)-alpha-D-GlcNAc-diphospho-ditrans,octacis-undecaprenol (MNXM1560193) + H(+) (MNXM1) = UDP-alpha-D-galactose (MNXM1104754) + beta-D-GlcNAc-(1->3)-{beta-D-Gal-(1->4)-[alpha-L-Fuc-(1->3)]-alpha-D-GlcNAc-(1->2)}2-[alpha-D,D-Hep-(1->3)]3-alpha-D-Glu-(1->3)-[alpha-D-Glu-(1->6)]3-alpha-D,D-Hep-(1->3)-beta-L-Fuc-(1->3)-alpha-D-GlcNAc-diphospho-ditrans,octacis-undecaprenol (MNXM1560192)
Mass and charge balanced.
EC numbers: 2.4.1.38 (beta-N-acetylglucosaminylglycopeptide beta-1,4-galactosyltransferase)

The same reaction in each source database:
- MetaCyc RXN2DNV-33: UDP-alpha-D-galactose + beta-D-GlcNAc-(1->3)-{beta-D-Gal-(1->4)-[alpha-L-Fuc-(1->3)]-alpha-D-GlcNAc-(1->2)}2-[alpha-D,D-Hep-(1->3)]3-alpha-D-Glu-(1->3)-[alpha-D-Glu-(1->6)]3-alpha-D,D-Hep-(1->3)-beta-L-Fuc-(1->3)-alpha-D-GlcNAc-diphospho-ditrans,octacis-undecaprenol => beta-D-Gal-(1->4)-beta-D-GlcNAc-(1->3)-{beta-D-Gal-(1->4)-[alpha-L-Fuc-(1->3)]-alpha-D-GlcNAc-(1->2)}2-[alpha-D,D-Hep-(1->3)]3-alpha-D-Glu-(1->3)-[alpha-D-Glu-(1->6)]3-alpha-D,D-Hep-(1->3)-beta-L-Fuc-(1->3)-alpha-D-GlcNAc-diphospho-ditrans,octacis-undecaprenol + H+ + UDP
